HNRNPUL1: innate immunity interactions
Curated in InnateDB. Organism: Homo sapiens.

- HNRNPUL1 interacts with BRD7 (physical association). two hybrid, PMID 12489984; pull down, PMID 12489984; anti bait coimmunoprecipitation, non-small cell lung cancer cell line, PMID 12489984; affinity chromatography technology, PMID 12489984
- RICTOR interacts with HNRNPUL1 (physical association). coimmunoprecipitation, kidney cell line, PMID 17461779
- RNF2 interacts with HNRNPUL1 (physical association). anti bait coimmunoprecipitation, epithelial cell, prostate gland, PMID 24457600; affinity chromatography technology, PMID 24457600